Measured equilibrium constants and enthalpies of enzyme-catalysed reactions
D-fructose 6-phosphate(aq) + D-glyceraldehyde 3-phosphate(aq) = D-erythrose 4-phospahte(aq) + D-xylulose 5-phosphate(aq)
  Casazza J.P.; Veech R.L.; Anal. Biochem.; 159 243 (1986). Method: enzymatic assay and spectrophotometry. Buffer: imidazole (0.1 mol dm-3).
  - K' 0.0373, T 311.15 K, pH 7, pMg 3, I 0.25 M, rating A
sedoheptulose 7-phosphate(aq) + D-glyceraldehyde 3-phosphate(aq) = D-ribose 5-phosphate(aq) + D-xylulose 5-phosphate(aq)
  Casazza J.P.; Veech R.L.; Anal. Biochem.; 159 243 (1986). Method: enzymatic assay and spectrophotometry. Buffer: thiamine pyrophosphate.
  - K' 0.48, T 311.15 K, pH 7, pMg 3, I 0.25 M, rating A
sedoheptulose 7-phosphate(aq) + D-glyceraldehyde 3-phosphate(aq) = D-ribose 5-phosphate(aq) + D-xylulose 5-phosphate(aq)
  Datta A.G.; Racker E.; J. Biol. Chem.; 236 617 (1961). Method: enzymatic assay and spectrophotometry. Buffer: glycylglycine (0.025 mol dm-3).
  - K' 0.9, T 298.15 K, pH 7.6, rating B
D-fructose 6-phosphate(aq) + glycolaldehyde(aq) = L-erythrulose(aq) + D-erythrose 4-phosphate(aq)
  Datta A.G.; Racker E.; J. Biol. Chem.; 236 617 (1961). Method: enzymatic assay and spectrophotometry. Buffer: glycylglycine (0.025 mol dm-3).
  - K' 0.015, T 298.15 K, pH 7.6, rating B
D-fructose 6-phosphate(aq) + D-glyceraldehyde 3-phosphate(aq) = D-erythrose 4-phosphate(aq) + D-xylulose 5-phosphate(aq)
  Datta A.G.; Racker E.; J. Biol. Chem.; 236 617 (1961). Method: enzymatic assay and spectrophotometry. Buffer: glycylglycine (0.025 mol dm-3).
  - K' 0.084, T 298.15 K, pH 7.6, rating B

Thermodynamics of the reactions of transketolase (EC 2.2.1.1), NIST TECRDB.